Organism: Homo sapiens

Steps, following the curated links (steps without a link are placed after those that make their inputs):

1. Reuptake of dopamine from the synaptic cleft into neurons
The human gene SLC6A3 encodes the sodium-dependent dopamine transporter, DAT which mediates the re-uptake of dopamine from the synaptic cleft (Gu et al., 1994; Vandenbergh DJ et al, 2000). Dopamine can then be degraded by either COMT or monoamine oxidase.
Inputs: Na+ [extracellular region] + Cl- [extracellular region] + DA [extracellular region]
Outputs: DA [cytosol] + Na+ [cytosol] + Cl- [cytosol]
Catalyst: SLC6A3 [plasma membrane], monoamine transmembrane transporter activity
Where:
  DA = dopaminium(1+)
PMID: 8125921, 10889531
Leads to: Enzymatic degradation of Dopamine by monoamine oxidase, Enzymatic degradation of dopamine by COMT

2. DAT binds DRIs
A dopamine reuptake inhibitor (DRI) is a class of drug which acts as a reuptake inhibitor of the monoamine neurotransmitter dopamine by blocking the action of the dopamine transporter (DAT, aka SLC6A3) (Tatsumi et al. 1997, Richelson 2001). The result is increased extracellular concentrations of dopamine and an increase in dopaminergic neurotransmission. DRIs are used in the treatment of attention-deficit hyperactivity disorder (ADHD) and narcolepsy for their psychostimulant effects (eg. bupropion, dexamfetamine, dexmethylphenidate and methyphenidate), and in the treatment of obesity and binge eating disorder for their appetite suppressant effects (eg. mazindol). Trimipramine has antihistamine, antiserotonergic, antiadrenergic, antidopaminergic, and anticholinergic activities but is primarily used to treat depression, anxiety and insomnia (Pecknold & Luthe 1989).
Inputs: SLC6A3 [plasma membrane] + DRIs [extracellular region]
Outputs: SLC6A3:DRIs [plasma membrane]
Where:
  DRIs = any of bupropion, dexamfetamine, dexmethylphenidate, mazindol, methylphenidate, mondafinil, trimipramine, solriamfetol
  bupropion = bupropion [Guide to Pharmacology:7135]
  dexamfetamine = dexamfetamine [Guide to Pharmacology:2147]
  dexmethylphenidate = dexmethylphenidate [Guide to Pharmacology:7554]
  mazindol = mazindol [Guide to Pharmacology:4797]
  methylphenidate = methylphenidate [Guide to Pharmacology:7236]
  mondafinil = modafinil [Guide to Pharmacology:7555]
  trimipramine = trimipramine [Guide to Pharmacology:7317]
  solriamfetol = solriamfetol [Guide to Pharmacology:10342]
  SLC6A3:DRIs = complex of SLC6A3, DRIs
PMID: 11357798, 9537821, 2693052

3. MAOA inhibitors bind MAOA:FAD
Excess neurotransmitters are cleared from post-synaptic cells to prevent their overactivation. Dopamine and serotonin can be enzymatically degraded by monoamine oxidases A and B (MAOA, MAOB respectively). MAOA inhibitors (Fisar et al. 2010, Yoshida et al. 2004, Binda et al. 2008, Jagrat et al. 2014) are synthetic chemical agents that are used for depression (Chiuccariello et al. 2015, Fulton & Benfield 1996, Medvedev et al. 1998, Berlin et al. 1990) and Parkinson's (Mizuno et al. 2019).
Inputs: MAOA:FAD [mitochondrial outer membrane] + MAOA Inhibitors [cytosol]
Outputs: MAOA:FAD:MAOA Inhibitors [mitochondrial outer membrane]
Where:
  MAOA:FAD = complex of MAOA, FAD(3-)
  MAOA Inhibitors = any of GNF-Pf-695, pirlindole, Parnate®, selegiline, toloxatone, isocarboxazid, bifemelane
  GNF-Pf-695 = moclobemide [Guide to Pharmacology:7428]
  pirlindole = pirlindole [Guide to Pharmacology:6638]
  Parnate® = tranylcypromine [Guide to Pharmacology:5281]
  selegiline = selegiline [Guide to Pharmacology:6639]
  toloxatone = toloxatone [PubChem Compound:34521]
  isocarboxazid = isocarboxazid [Guide to Pharmacology:7204]
  bifemelane = bifemelane [Guide to Pharmacology:11742]
  MAOA:FAD:MAOA Inhibitors = complex of MAOA:FAD, MAOA Inhibitors
PMID: 26316187, 18426226, 31045589, 21680183, 8875133, 1705137, 21200377, 15110846, 9564636

Genes (sub-pathways included) (4): COMT, LRTOMT, MAOA, SLC6A3

Name of the pathway: Clearance of dopamine
Reactome R-HSA-379401

Parent pathway: Neurotransmitter clearance
Child pathways:
- Enzymatic degradation of Dopamine by monoamine oxidase
- Enzymatic degradation of dopamine by COMT

The human gene SLC6A3 encodes the sodium-dependent dopamine transporter, DAT which mediates the re-uptake of dopamine from the synaptic cleft (Gu et al., 1994; Vandenbergh DJ et al, 2000). Dopamine can then be degraded by either COMT or monoamine oxidase.